RAN-RANBP3-XPO1 complex
Homo sapiens, CORUM

RanBP3 can form a tight complex with XPO1 (CRM1) and RAN (RanGTP) that is resistant to RanBP1-mediated dissociation and that is leptomycin B insensitive. RanBP3 functions by a novel mechanism as a cofactor in recognition and protein export of certain CRM1 substrates.

Synonyms: RanGTP-RANBP3-CRM1 complex
Functions: nucleus; cytoplasm; protein export from nucleus
Cell line: HeLa cells
Purification: anti tag coimmunoprecipitation
Reference: PMID 11571268

Subunits (3):
- RAN (RAN, member RAS oncogene family): GTP-binding nuclear protein Ran
- RANBP3 (RAN binding protein 3): Ran-binding protein 3
- XPO1 (exportin 1): Exportin-1
